MNXR174882: ATP phosphohydrolase (disaccharide-importing)

Reaction: ajugose [side 1] + H(+) [side 1] + ADP [side 1] + phosphate [side 1] = ajugose [side 2] + ATP [side 1] + H2O [side 1]
Mass and charge balanced. Transport between compartments.
Compounds:
- ajugose (MNXM10611; chebi:28554), C36H62O31, charge 0, SMILES OC[C@H]1O[C@H](OC[C@H]2O[C@H](OC[C@H]3O[C@H](OC[C@H]4O[C@H](OC[C@H]5O[C@H](O[C@]6(CO)O[C@H](CO)[C@@H](O)[C@@H]6O)[C@H](O)[C@@H](O)[C@@H]5O)[C@H](O)[C@@H](O)[C@H]4O)[C@H](O)[C@@H](O)[C@H]3O)[C@H](O)[C@@H](O)[C@H]2O)[C@H](O)[C@@H](O)[C@H]1O
- H(+) (MNXM1; mnx:PROTON), H, charge 1, SMILES [H+]
- ADP (MNXM40333; chebi:456216), C10H12N5O10P2, charge -3, SMILES NC1=NC=NC2=C1N=CN2[C@@H]1O[C@H](COP(=O)([O-])OP(=O)([O-])[O-])[C@@H](O)[C@H]1O
- phosphate (MNXM9; chebi:43474), HO4P, charge -2, SMILES [H]OP(=O)([O-])[O-]
- ATP (MNXM3; chebi:30616), C10H12N5O13P3, charge -4, SMILES NC1=NC=NC2=C1N=CN2[C@@H]1O[C@H](COP(=O)([O-])OP(=O)([O-])OP(=O)([O-])[O-])[C@@H](O)[C@H]1O
- H2O (WATER; mnx:WATER), H2O, charge 0, SMILES [H]O[H]
EC numbers: 3.6.3.18 (Transferred entry: 7.5.2.2)

The same reaction in each source database:
- ModelSEED rxn18563 (ATP phosphohydrolase (disaccharide-importing); 3.6.3.18-RXN.ce.metaexp.CPD-8066_CPD-8066; oligosaccharide-transporting ATPase): H2O [inside] + ATP [inside] + Ajugose [outside] = ADP [inside] + Phosphate [inside] + H+ [inside] + Ajugose [inside]
